Organism: Homo sapiens

Receptors in cell-cell communication lists:
1. GPBAR1 (G protein-coupled bile acid receptor 1): listed by MetaLinksDB; metabolite binding; score 304

Ligand: Pregnanediol